probable oxidoreductase (PA4513); also called piuB

Organism: Pseudomonas aeruginosa PAO1
Location: Cytoplasmic Membrane
General function: oxidation-reduction process
Specific function: FMN binding, iron ion binding, oxidoreductase activity